Class: transporter

Ligands:
- Approved drug: clonidine (inhibitor, inhibition; pKi 6.3; human; PMID 9655880)

Target: Organic cation transporter 1
Family: Organic cation transporters (OCT)
Genes: human SLC22A1; mouse Slc22a1; rat Slc22a1